Pathway figure: Effects of mitochondrial oxidative stress on endothelial function
Paper: Vascular endothelial dysfunction, a major mediator in diabetic cardiomyopathy. Maura Knapp, et al. Acta Pharmacol Sin. 2019 Jan;40(1):1-8. PMC6318313, F5
Possible Homo sapiens genes, matched automatically to the figure's text: GAPDH, SLC2A1, TIPARP

Caption: Effects of mitochondrial oxidative stress on endothelial function. During diabetes, there is an increase in mitochondrial oxidative stress, which causes mitochondrial DNA damage. This activates the PARP-1 pathway in the nucleus of endothelial cells, which has been implicated in response to DNA injury. Activation of PARP-1 has been shown to inhibit Glyceraldehyde-3-Phosphate Dehydrogenase (GAPDH), a key enzyme involved in glycolysis. This inhibition causes the buildup of glycolytic intermediates, which get shunted into the polyol pathway, the hexosamine biosynthesis pathway, or the glycation pathway. These pathways all contribute to endothelial dysfunction. Blue color represents nucleus and green represents the mitochondria
